MetaCyc pathway class: Limonene Degradation

ModelSEED biochemistry holds 28 reactions in this class.

Broader classes: Terpenoid Degradation; Secondary Metabolite Degradation; Degradation/Utilization/Assimilation

Pathways whose reactions all fall in this class (3):
- limonene degradation I (D-limonene) (12 reactions)
- limonene degradation II (L-limonene) (11 reactions)
- limonene degradation III (to perillate) (5 reactions)